Reaction: L-selenohomocysteine [side 1] = L-selenohomocysteine [side 2]
Mass and charge balanced. Transport between compartments.
Compounds:
- L-selenohomocysteine (MNXM733066; chebi:84850), C4H9NO2Se, charge 0, SMILES [NH3+][C@@H](CC[SeH])C(=O)[O-]

The same reaction in each source database:
- ModelSEED: Selenohomocysteine [inside] = Selenohomocysteine [outside]

Names: TR_met283_c_p; TR_met283_c_m

Source identifiers: ModelSEED rxn33565, ModelSEED rxn33566
MetaNetX MNXR180340
